NDUFS6 (NADH dehydrogenase (ubiquinone) Fe-S protein 6, 13kDa (NADH-coenzyme Q reductase))
Signalling relations curated in SPIKE. Organism: Homo sapiens.

Member of: IP sub-complex (complex)
Interacts with: FGFR3 (IP) [PMID 16169070]; KCNH2 (IP) [PMID 16169070]